# Cyanoamino acid metabolism (pae00460)

Organism: Pseudomonas aeruginosa PAO1
Source: PAMDB

## Proteins
Gamma-glutamyltranspeptidase (ggt, PA1338); L-asparaginase 1 (ansA, PA2253); L-asparaginase 2 (ansB, PA1337); Periplasmic beta-glucosidase (bglX, PA1726); Serine hydroxymethyltransferase (glyA, PA4602)

## Metabolites
3-Cyano-L-alanine; 5,10-Methylene-THF; Adenosine monophosphate; Adenosine triphosphate; Ammonia; Carbon dioxide; Cyanide; Glycine; L-Asparagine; L-Aspartic acid; L-Serine; L-Tyrosine; Pyrophosphate; Tetrahydrofolic acid; Water; beta-Aminopropionitrile; gamma-Glutamyl-beta-aminopropiononitrile; gamma-Glutamyl-beta-cyanoalanine

## Reactions of these enzymes among the pathway's metabolites
1. Tetrahydrofolic acid + L-Serine <=> 5,10-Methylene-THF + Glycine + Water; enzyme: Serine hydroxymethyltransferase (glyA)